# Lpar2
Organism: Mus musculus
Protein name: Lysophosphatidic acid receptor 2

Ligands in cell-cell communication lists:
Liph (Lipase member H): listed by Baccin 2020, Cain 2020, LIANA mouse consensus, NicheNet v1, OmniPath ligrecextra, Skelly 2018; stimulation; secreted ligand; curators' verdict: not expressed; PMID 9525886, 16192275
Agt (Angiotensinogen): listed by NicheNet v1; predicted
Anxa1 (Annexin A1): listed by NicheNet v1; predicted
Apln (Apelin): listed by NicheNet v1; predicted
App (Amyloid-beta precursor protein): listed by NicheNet v1; predicted
Avp (Vasopressin-neurophysin 2-copeptin): listed by NicheNet v1; predicted
C3 (Complement C3): listed by NicheNet v1; predicted
Cck (Cholecystokinin): listed by NicheNet v1; predicted
Ccl19 (C-C motif chemokine 19): listed by NicheNet v1; predicted
Ccl20 (C-C motif chemokine 20): listed by NicheNet v1; predicted
Ccl21a (C-C motif chemokine 21a): listed by NicheNet v1; predicted
Ccl25 (C-C motif chemokine 25): listed by NicheNet v1; predicted
Ccl28 (C-C motif chemokine 28): listed by NicheNet v1; predicted
Ccl5 (C-C motif chemokine 5): listed by NicheNet v1; predicted
Cort (Cortistatin): listed by NicheNet v1; predicted
Cxcl1 (Growth-regulated alpha protein): listed by NicheNet v1; predicted
Cxcl10 (C-X-C motif chemokine 10): listed by NicheNet v1; predicted
Cxcl11 (C-X-C motif chemokine 11): listed by NicheNet v1; predicted
Cxcl12 (Stromal cell-derived factor 1): listed by NicheNet v1; predicted
Cxcl13 (C-X-C motif chemokine 13): listed by NicheNet v1; predicted
Cxcl16 (C-X-C motif chemokine 16): listed by NicheNet v1; predicted
Cxcl2 (C-X-C motif chemokine 2): listed by NicheNet v1; predicted
Cxcl5 (C-X-C motif chemokine 5): listed by NicheNet v1; predicted
Cxcl9 (C-X-C motif chemokine 9): listed by NicheNet v1; predicted
E9QJS7: listed by OmniPath ligrecextra
Edn1 (Endothelin-1): listed by NicheNet v1; predicted
Edn2 (Endothelin-2): listed by NicheNet v1; predicted
Edn3 (Endothelin-3): listed by NicheNet v1; predicted
F2 (Prothrombin): listed by NicheNet v1; predicted
Farnesyl pyrophosphate: listed by MEBOCOST; metabolite receptor
Gal (Galanin peptides): listed by NicheNet v1; predicted
Gast (Gastrin): listed by NicheNet v1; predicted
Gcg (Pro-glucagon): listed by NicheNet v1; predicted
Ghrl (Appetite-regulating hormone): listed by NicheNet v1; predicted
Gm13306: listed by NicheNet v1; predicted
Gnrh1 (Progonadoliberin-1): listed by NicheNet v1; predicted
Grp (Gastrin-releasing peptide): listed by NicheNet v1; predicted
Hc: listed by NicheNet v1; predicted
Hcrt (Hypocretin neuropeptide precursor): listed by NicheNet v1; predicted
Hebp1 (Heme-binding protein 1): listed by NicheNet v1; predicted
Insl5 (Insulin-like peptide INSL5): listed by NicheNet v1; predicted
Kiss1 (Metastasis-suppressor KiSS-1): listed by NicheNet v1; predicted
Kng1 (Kininogen-1): listed by NicheNet v1; predicted
Nmb (Neuromedin-B): listed by NicheNet v1; predicted
Nms (Neuromedin-S): listed by NicheNet v1; predicted
Nmu (Neuromedin-U): listed by NicheNet v1; predicted
Npb (Neuropeptide B): listed by NicheNet v1; predicted
Npff (Pro-FMRFamide-related neuropeptide FF): listed by NicheNet v1; predicted
Nps (Neuropeptide S): listed by NicheNet v1; predicted
Npw: listed by NicheNet v1; predicted
Npy (Pro-neuropeptide Y): listed by NicheNet v1; predicted
Nts (Neurotensin/neuromedin N): listed by NicheNet v1; predicted
Oxt (Oxytocin-neurophysin 1): listed by NicheNet v1; predicted
Pdyn (Proenkephalin-B): listed by NicheNet v1; predicted
Penk (Proenkephalin-A): listed by NicheNet v1; predicted
Pf4 (Platelet factor 4): listed by NicheNet v1; predicted
Pmch (Pro-MCH): listed by NicheNet v1; predicted
Pnoc (Prepronociceptin): listed by NicheNet v1; predicted
Pomc (Pro-opiomelanocortin): listed by NicheNet v1; predicted
Ppbp: listed by NicheNet v1; predicted
Ppy (Pancreatic polypeptide prohormone): listed by NicheNet v1; predicted
Prok1 (Prokineticin-1): listed by NicheNet v1; predicted
Prok2 (Prokineticin-2): listed by NicheNet v1; predicted
Pyy (Peptide YY): listed by NicheNet v1; predicted
Qrfp (Orexigenic neuropeptide QRFP): listed by NicheNet v1; predicted
Rln3 (Relaxin-3): listed by NicheNet v1; predicted
Saa1 (Serum amyloid A-1 protein): listed by NicheNet v1; predicted
Sst (Somatostatin): listed by NicheNet v1; predicted
Tac1 (Protachykinin-1): listed by NicheNet v1; predicted
Tac2: listed by NicheNet v1; predicted
Trh (Pro-thyrotropin-releasing hormone): listed by NicheNet v1; predicted
Uts2 (Urotensin-2): listed by NicheNet v1; predicted
Uts2b (Urotensin-2B): listed by NicheNet v1; predicted
Xcl1 (Lymphotactin): listed by NicheNet v1; predicted